Pathway: LPS lipid A biosynthesis
Organism: Pelobacter propionicus (strain DSM 2379 / NBRC 103807 / OttBd1)

Class: Bacterial outer membrane biogenesis

Member: Bifunctional protein GlmU, gene glmU (Ppro_0501), UniProt A1ALB2, EC 2.7.7.23, 2.3.1.157
  alpha-D-glucosamine 1-phosphate + acetyl-CoA = N-acetyl-alpha-D-glucosamine 1-phosphate + CoA + H(+) [RHEA:13725]
  N-acetyl-alpha-D-glucosamine 1-phosphate + UTP + H(+) = UDP-N-acetyl-alpha-D-glucosamine + diphosphate [RHEA:13509]
  Cofactors: Mg(2+)
  Location: Cytoplasm
  Evidence for the pathway: by sequence model
